MNXR149431: type 1 galactoside alpha-(1,2)-fucosyltransferase

Reaction: GDP + Monofucosyllactoisooctaosylceramide = para-isopropylaniline + GDP-L-fucose
Not balanced or not checked.
Compounds:
- GDP (MNXM1103287; keggG:G10620)
- Monofucosyllactoisooctaosylceramide (MNXM736117; keggG:G10511)
- para-isopropylaniline (MNXM159203; chebi:43405), C9H13N, charge 0, SMILES CC(C)C1=CC=C(N)C=C1
- GDP-L-fucose (MNXM731357; keggG:G10615)
EC numbers: 2.4.1.69 (type 1 galactoside alpha-(1,2)-fucosyltransferase)

The same reaction in each source database:
- KEGG R06089: GDP-L-fucose + iso-nLc8Cer <=> GDP + Monofucosyllactoisooctaosylceramide
